Organism: Homo sapiens
EC: 7.1.1.9
Location: Mitochondrion inner membrane; Multi-pass membrane protein
General function: Involved in copper ion binding
Specific function: Cytochrome c oxidase is the component of the respiratory chain that catalyzes the reduction of oxygen to water. Subunits 1- 3 form the functional core of the enzyme complex. Subunit 2 transfers the electrons from cytochrome c via its binuclear copper A center to the bimetallic center of the catalytic subunit 1
Domains: COX2 (PF00116), COX2_TM (PF02790)

Associated metabolites
Copper; Oxygen; Water; Cholic acid (PMID 10592235)

Gene Ontology
Component: intrinsic to membrane; integral to membrane; membrane part; membrane; cell part
Function: heme-copper terminal oxidase activity; cation binding; metal ion binding; binding; catalytic activity; transition metal ion binding; cytochrome-c oxidase activity; electron carrier activity; ion binding; iron ion binding; copper ion binding; heme binding; oxidoreductase activity
Process: generation of precursor metabolites and energy; electron transport chain; respiratory electron transport chain; metabolic process; cellular metabolic process

References
PMID 7219534, PMID 7530363, PMID 12949126, PMID 11130070, PMID 12840039, PMID 14760490, PMID 1757091, PMID 9806551, PMID 2550900, PMID 226894, PMID 8277847, PMID 10486321

Protein: Cytochrome c oxidase subunit 2 (gene MT-CO2, UniProt P00403, HMDBP07035); also called Cytochrome c oxidase polypeptide II